lrmp (ZFIN:ZDB-GENE-041210-152)
Organism: Danio rerio
Type: Gene Ontology causal activity model

Annotated activities:
- irag2 acts causally upstream of or within pronuclear migration [PMID 22542100]